Regulator: MBD2
Type: protein
Organism: Homo sapiens
Identifier: Q9UBB5
Protein name: Methyl-CpG-binding domain protein 2

Targets:
MBD2 is a component of MBD2/NuRD complex (complex). PMID 27098840
MBD2 represses the expression of ALOX5 by transcriptional regulation (indirect). PMID 19781662
MBD2 represses the expression of CHD4 by transcriptional regulation (indirect). PMID 23071088